Pathway figure: Small signaling peptides-mediated stomatal movement
Paper: Fine-Tuning Stomatal Movement Through Small Signaling Peptides. Xinyun Qu, et al. Front Plant Sci. 2019;10:69. PMC6371031, F1
Candidate Homo sapiens genes, from OCR of the figure and alias matching: SLC44A4, LAP3, FER, BIK

Caption: Small signaling peptides-mediated stomatal movement. (A) Pathogen-derived flg22 induced stomatal closure and stimulated the anion channels in an OST1-dependent manner. Upon flg22 perception, the FLS2 receptor interacts with the coreeptor BAK1 to activate OST1 which could phosphorylate the anion channel SLAC1 in guard cells. Additionally, the flg22-induced cytosolic Ca2+ elevation could activate SLAC1 and SLAH3. The activation of anion channels SLAC1 and SLAH3 release anions into the guard cell wall, thereby depolarizing the plasma membrane to induce stomatal closure. (B) The AtPeps-PEPR signaling pathway close stomata by activating guard cell anion channels SLAC1/SLAH3 in an OST1-independent manner. (C) The RALF1-FER signaling module mediated stomatal opening and closure through distinct pathways. All of the G protein subunits, except GAP1, are involved in the induction of stomatal closure and the inhibition of stomatal opening triggered by RALF1. RALF1-FER signaling may trigger cytosolic Ca2+ elevation, which induces stomatal closure. OST1 is only involved in the RALF1 inhibition of stomatal opening, but not in the RALF1 promotion of stomatal closure. (D) The CLE25 peptide-mediated root-to-shoot signaling stimulated the stomatal closure under dehydration stress. Dehydration stress induces CLE25 expression in roots. The resultant synthesized peptide is transported to the leaves, where it binds BAM1/BAM3 and subsequently stimulates ABA accumulation through activating NCED3 expression; this in turn induces stomatal closure. Dashed lines represent missing step(s)/component(s) that are yet-undetermined in the signaling pathway.
